Fatty Acid Degradation (MetaCyc pathway class)

ModelSEED biochemistry holds 123 reactions in this class.

Broader classes: Fatty Acid and Lipid Degradation; Degradation/Utilization/Assimilation

Pathways whose reactions all fall in this class (19):
- 10-cis-heptadecenoyl-CoA degradation (yeast) (12 reactions)
- 10-trans-heptadecenoyl-CoA degradation (MFE-dependent, yeast) (6 reactions)
- 10-trans-heptadecenoyl-CoA degradation (reductase-dependent, yeast) (12 reactions)
- 9-cis, 11-trans-octadecadienoyl-CoA degradation (isomerase-dependent, yeast) (10 reactions)
- alkane oxidation (28 reactions)
- fatty acid α-oxidation I (16 reactions)
- fatty acid α-oxidation II (6 reactions)
- fatty acid α-oxidation III (9 reactions)
- fatty acid β-oxidation (peroxisome, yeast) (24 reactions)
- fatty acid β-oxidation I (7 reactions)
- fatty acid β-oxidation II (peroxisome) (17 reactions)
- fatty acid β-oxidation III (unsaturated, odd number) (1 reactions)
- fatty acid β-oxidation VI (peroxisome) (26 reactions)
- fatty acid beta-oxidation V (unsaturated, odd number, di-isomerase-dependent) (5 reactions)
- oleate β-oxidation (3 reactions)
- oleate β-oxidation (isomerase-dependent, yeast) (4 reactions)
- oleate β-oxidation (reductase-dependent, yeast) (3 reactions)
- oleate β-oxidation (thioesterase-dependent, yeast) (2 reactions)
- unsaturated, even numbered fatty acid β-oxidation (12 reactions)